MNXR137628: b-ketoacyl synthetase (C17:0)

Reaction: 6 CO2 + 12 NADP(+) + 6 ACP + heptadecanoyl-ACP (n-C17:0ACP) + 6 H2O = 6 Malonyl-acyl-carrierprotein- + 12 NADPH + Fatty Acid (n-C5:0 ACP)
Not balanced or not checked.
Compounds:
- CO2 (MNXM13; chebi:16526), CO2, charge 0, SMILES O=C=O
- NADP(+) (MNXM5; chebi:58349), C21H25N7O17P3, charge -3, SMILES NC(=O)C1=CC=C[N+]([C@@H]2O[C@H](COP(=O)([O-])OP(=O)([O-])OC[C@H]3O[C@@H](N4C=NC5=C4N=CN=C5N)[C@H](OP(=O)([O-])[O-])[C@@H]3O)[C@@H](O)[C@H]2O)=C1
- ACP (MNXM740696; seedM:cpd11493)
- heptadecanoyl-ACP (n-C17:0ACP) (MNXM8708; seedM:cpd17018)
- H2O (WATER; mnx:WATER), H2O, charge 0, SMILES [H]O[H]
- Malonyl-acyl-carrierprotein- (MNXM731940; seedM:cpd11492)
- NADPH (MNXM738702; chebi:57783), C21H26N7O17P3, charge -4, SMILES NC(=O)C1=CN([C@@H]2O[C@H](COP(=O)([O-])OP(=O)([O-])OC[C@H]3O[C@@H](N4C=NC5=C4N=CN=C5N)[C@H](OP(=O)([O-])[O-])[C@@H]3O)[C@@H](O)[C@H]2O)C=CC1
- Fatty Acid (n-C5:0 ACP) (MNXM8603; seedM:cpd17010)
EC numbers: 2.3.1.41 (beta-ketoacyl-[acyl-carrier-protein] synthase I)

The same reaction in each source database:
- ModelSEED rxn13673 (b-ketoacyl synthetase (C17:0); C170SN): 12 NADPH + 12 H+ + 6 Malonyl-acyl-carrierprotein- + Fatty Acid (n-C5:0 ACP) = 6 H2O + 12 NADP + 6 CO2 + 6 ACP + heptadecanoyl-ACP (n-C17:0ACP)
